Relations between molecules in a Homo sapiens pathway from NCI Pathway Interaction Database (part 1 of 4).
Pathway Commons derived these pairs by rule from the database's reactions. Any PMIDs belong to those reactions, and may not test the pair.

- Ca ++ affects RASGRP2 [PMID 10918068, 14702343]; STIM1 [PMID 16005298]; TRPV6 [PMID 11287959, 12361955].
- estrogen affects AKT1 [PMID 9094314, 12538620, 15048073, 15339792, 15843522, 16894566 and 2 more].
- AKT1 changes the state of MAP3K14 [PMID 10072079, 16691505].
- B2M changes the state of CD28, CD80, CD86 [PMID 1374684, 1381348, 2466336, 2833705, 7543144, 7568038 and 118 more]; CSK [PMID 10790433]; GRAP2, LCP2 [PMID 1374684, 1381348, 1708307, 2466336, 2833705, 7543144 and 142 more]; LAT [PMID 1374684, 1381348, 1708307, 2466336, 2833705, 7543144 and 148 more]; PIK3CA [PMID 7544353, 8034711, 8195151, 9312149, 9489702, 11994416]; PRKCQ [PMID 11956228, 14764585]; SHC1 [PMID 1374684, 1381348, 1708307, 2466336, 2833705, 7543144 and 137 more]; VAV1 [PMID 1374684, 1381348, 1381360, 2466336, 2833705, 7543144 and 146 more].
- Each of BCL10, CARD11, MALT1 changes the state of IKBKG [PMID 8638164, 9744859, 10094049, 10606001, 10807933, 10838074 and 23 more].
- Each of BLK, FGR changes the state of ARFGAP1 [PMID 1708307, 8125934, 8316840, 8903320, 9115251, 9388229 and 14 more]; CALM1, CALM2, CALM3 [PMID 1708307, 8125934, 8316840, 8903320, 9115251, 9398617 and 16 more]; CHN2 [PMID 1708307, 8125934, 8316840, 8903320, 9115251, 9398617 and 14 more]; HRAS [PMID 1379346, 1708307, 7637786, 7684828, 7828890, 8125934 and 44 more]; KRAS [PMID 1708307, 8125934, 8316840, 8903320, 9115251, 9398617 and 16 more]; NFATC2 [PMID 1708307, 8125934, 8316840, 8903320, 9115251, 9398617 and 14 more]; NRAS [PMID 1379346, 1708307, 8125934, 8316840, 8903320, 9115251 and 24 more]; PRKCA [PMID 1708307, 8125934, 8316840, 8319594, 8486706, 8903320 and 22 more]; PRKCB, PRKCG [PMID 1708307, 8125934, 8316840, 8319594, 8903320, 9115251 and 16 more]; PRKCD [PMID 1708307, 7935392, 8125934, 8316840, 8319594, 8903320 and 21 more]; PRKCE [PMID 1708307, 7737351, 8125934, 8316840, 8319594, 8486706 and 20 more]; PRKCH [PMID 1708307, 8125934, 8316840, 8319594, 8903320, 9115251 and 14 more]; PRKCQ [PMID 1708307, 3919143, 8125934, 8316840, 8319594, 8903320 and 20 more]; PRRT2 [PMID 1708307, 8125934, 8316840, 8903320, 9115251, 9398617 and 15 more]; RASGRP1 [PMID 1708307, 8125934, 8316840, 8903320, 9115251, 9398617 and 15 more]; RASGRP2 [PMID 1708307, 8125934, 8316840, 8903320, 9115251, 9398617 and 15 more]; RRAS [PMID 1708307, 8125934, 8316840, 8903320, 9115251, 9228027 and 22 more]; TRPC3 [PMID 1708307, 8125934, 8316840, 8903320, 9115251, 9398617 and 14 more].
- BLNK changes the state of ARFGAP1 [PMID 1319997, 1708307, 2558572, 3144974, 8125934, 8316840 and 21 more]; CALM1, CALM2, CALM3 [PMID 1319997, 1708307, 2558572, 3144974, 8125934, 8316840 and 23 more]; CHN2 [PMID 1319997, 1708307, 2558572, 3144974, 8125934, 8316840 and 21 more]; HRAS [PMID 1319997, 1379346, 1708307, 2558572, 3144974, 7637786 and 51 more]; KRAS [PMID 1319997, 1708307, 2558572, 3144974, 8125934, 8316840 and 23 more]; NFATC2 [PMID 1319997, 1708307, 2558572, 3144974, 8125934, 8316840 and 21 more]; NRAS [PMID 1319997, 1379346, 1708307, 2558572, 3144974, 8125934 and 31 more]; PRKCA [PMID 1319997, 1374290, 1376928, 1599430, 1705565, 1708307 and 48 more]; PRKCB [PMID 1319997, 1374290, 1376928, 1599430, 1705565, 1708307 and 39 more]; PRKCD [PMID 1319997, 1374290, 1376928, 1599430, 1705565, 1708307 and 38 more]; PRKCE [PMID 1319997, 1374290, 1376928, 1599430, 1705565, 1708307 and 38 more]; PRKCG [PMID 1319997, 1374290, 1376928, 1599430, 1705565, 1708307 and 35 more]; PRKCH [PMID 1319997, 1374290, 1376928, 1599430, 1705565, 1708307 and 32 more]; PRKCQ [PMID 1319997, 1374290, 1376928, 1599430, 1705565, 1708307 and 38 more]; PRRT2 [PMID 1319997, 1708307, 2558572, 3144974, 8125934, 8316840 and 22 more]; RASGRP1 [PMID 1319997, 1374290, 1376928, 1599430, 1705565, 1708307 and 40 more]; RASGRP2 [PMID 1319997, 1374290, 1376928, 1599430, 1705565, 1708307 and 34 more]; RRAS [PMID 1319997, 1708307, 2558572, 3144974, 8125934, 8316840 and 29 more]; TRPC3 [PMID 1319997, 1374290, 1376928, 1599430, 1705565, 1708307 and 36 more].
- BTK changes the state of ARFGAP1 [PMID 1319997, 1708307, 2558572, 3144974, 8125934, 8316840 and 21 more]; CALM1, CALM2, CALM3 [PMID 1319997, 1708307, 2558572, 3144974, 8125934, 8316840 and 23 more]; CHN2 [PMID 1319997, 1708307, 2558572, 3144974, 8125934, 8316840 and 21 more]; HRAS [PMID 1319997, 1379346, 1708307, 2558572, 3144974, 7637786 and 51 more]; KRAS [PMID 1319997, 1708307, 2558572, 3144974, 8125934, 8316840 and 23 more]; NFATC2 [PMID 1319997, 1708307, 2558572, 3144974, 8125934, 8316840 and 21 more]; NRAS [PMID 1319997, 1379346, 1708307, 2558572, 3144974, 8125934 and 31 more]; PRKCA [PMID 1319997, 1374290, 1376928, 1599430, 1705565, 1708307 and 54 more]; PRKCB [PMID 1319997, 1374290, 1376928, 1599430, 1705565, 1708307 and 45 more]; PRKCD [PMID 1319997, 1374290, 1376928, 1599430, 1705565, 1708307 and 54 more]; PRKCE [PMID 1319997, 1374290, 1376928, 1599430, 1705565, 1708307 and 45 more]; PRKCG [PMID 1319997, 1374290, 1376928, 1599430, 1705565, 1708307 and 35 more]; PRKCH [PMID 1319997, 1374290, 1376928, 1599430, 1705565, 1708307 and 32 more]; PRKCQ [PMID 1319997, 1374290, 1376928, 1599430, 1705565, 1708307 and 47 more]; PRRT2 [PMID 1319997, 1708307, 2558572, 3144974, 8125934, 8316840 and 22 more]; RASGRP1 [PMID 1319997, 1374290, 1376928, 1599430, 1705565, 1708307 and 48 more]; RASGRP2 [PMID 1319997, 1374290, 1376928, 1599430, 1705565, 1708307 and 42 more]; RRAS [PMID 1319997, 1708307, 2558572, 3144974, 8125934, 8316840 and 29 more]; TRPC3 [PMID 1319997, 1374290, 1376928, 1599430, 1705565, 1708307 and 43 more].
- CBL changes the state of ARFGAP1 [PMID 1708307, 8125934, 8316840, 8903320, 9115251, 9388229 and 14 more]; CALM1, CALM2, CALM3 [PMID 1708307, 8125934, 8316840, 8903320, 9115251, 9398617 and 16 more]; CHN2 [PMID 1708307, 8125934, 8316840, 8903320, 9115251, 9398617 and 14 more]; HRAS [PMID 1379346, 1708307, 7637786, 7684828, 7828890, 8125934 and 44 more]; KRAS [PMID 1708307, 8125934, 8316840, 8903320, 9115251, 9398617 and 16 more]; NFATC2 [PMID 1708307, 8125934, 8316840, 8903320, 9115251, 9398617 and 14 more]; NRAS [PMID 1379346, 1708307, 8125934, 8316840, 8903320, 9115251 and 24 more]; PRKCA [PMID 1334462, 1708307, 2196173, 8125934, 8316840, 8319594 and 26 more]; PRKCB [PMID 1334462, 1708307, 2196173, 8125934, 8316840, 8319594 and 20 more]; PRKCD [PMID 1334462, 1708307, 2196173, 7499357, 7935392, 8125934 and 34 more]; PRKCE [PMID 1334462, 1708307, 2196173, 7737351, 8125934, 8316840 and 25 more]; PRKCG [PMID 1708307, 8125934, 8316840, 8319594, 8903320, 9115251 and 16 more]; PRKCH [PMID 1708307, 8125934, 8316840, 8319594, 8903320, 9115251 and 14 more]; PRKCQ [PMID 1334462, 1708307, 2196173, 3919143, 8125934, 8316840 and 27 more]; PRRT2 [PMID 1708307, 8125934, 8316840, 8903320, 9115251, 9398617 and 15 more]; RASGRP1 [PMID 1334462, 1708307, 2196173, 8125934, 8316840, 8903320 and 21 more]; RASGRP2 [PMID 1334462, 1708307, 2196173, 8125934, 8316840, 8903320 and 21 more]; RRAS [PMID 1708307, 8125934, 8316840, 8903320, 9115251, 9228027 and 22 more]; TRPC3 [PMID 1334462, 1708307, 2196173, 8125934, 8316840, 8903320 and 19 more].
- Each of CD247, CD3G changes the state of CALM1, CALM2, CALM3 [PMID 1883394, 8125934, 9846481, 10677043, 11287959, 11972023 and 13 more]; CAMK2A [PMID 1883394, 8125934, 9846481, 10677043, 10777564, 11287959 and 16 more]; CD28, CD80, CD86 [PMID 1374684, 1381348, 2466336, 2833705, 7543144, 7568038 and 118 more]; CSK [PMID 10790433]; CSNK1A1, NFATC3 [PMID 1883394, 8125934, 9630228, 9846481, 10677043, 11287959 and 11 more]; FKBP1A [PMID 1715244, 1883394, 8125934, 9846481, 10677043, 11287959 and 11 more]; GRAP2, LCP2 [PMID 1374684, 1381348, 2466336, 2833705, 7543144, 7544353 and 139 more]; LAT [PMID 1374684, 1381348, 2466336, 2833705, 7543144, 7544353 and 144 more]; MAPK1, MAPK3 [PMID 1330321, 1883394, 7898932, 7992057, 8125934, 8223433 and 84 more]; NFATC2 [PMID 1883394, 8125934, 9846481, 10677043, 10788511, 11030334 and 14 more]; NOS3 [PMID 1883394, 8125934, 9846481, 10677043, 11287959, 11972023 and 11 more]; PIK3CA [PMID 7544353, 8034711, 8195151, 8246987, 9312149, 9489702 and 1 more]; PPP3CB [PMID 1883394, 8125934, 9846481, 10677043, 11287959, 11972023 and 11 more]; PRKCA [PMID 1883394, 8125934, 8486706, 8903320, 9296496, 9398617 and 21 more]; PRKCB [PMID 1883394, 8125934, 8903320, 9296496, 9846481, 10327068 and 16 more]; PRKCD [PMID 1883394, 8125934, 9846481, 10677043, 11171046, 11287959 and 12 more]; PRKCG [PMID 1883394, 8125934, 9296496, 9846481, 10677043, 11287959 and 12 more]; PRKCQ [PMID 3919143, 10652356, 11376344, 11956228, 12473184, 12738795 and 2 more]; PRRT2 [PMID 1883394, 8125934, 9846481, 10677043, 11287959, 11532940 and 11 more]; PTK2B [PMID 1883394, 8125934, 9846481, 10677043, 11287959, 11972023 and 12 more]; PTK2 [PMID 1883394, 8125934, 9846481, 10583594, 10677043, 11287959 and 13 more]; RASGRP2 [PMID 1883394, 8125934, 9846481, 10677043, 10918068, 11287959 and 12 more]; SHC1 [PMID 1374684, 1381348, 2466336, 2833705, 7543144, 7624799 and 127 more]; SPHK1 [PMID 1883394, 8125934, 9846481, 10463951, 10677043, 11287959 and 11 more]; VAV1 [PMID 1374684, 1381348, 1381360, 2466336, 2833705, 7543144 and 146 more].
- Each of CD28, CD80, CD86 changes the state of B2M, CD8A, CD8B, HLA-A [PMID 2470098, 7509083, 8642247, 8898939, 12755691]; CD247, CD3G [PMID 1374684, 1381348, 2466336, 2470098, 2833705, 7509083 and 131 more]; LCK, TRAC, TRBC1 [PMID 2470098, 7509083, 8176201, 8642247, 8898939, 9677202 and 6 more]; PIK3CA [PMID 7509360, 7568038, 8146197, 8164687, 8183372].
- Each of CD3D, CD3E changes the state of CALM1, CALM2, CALM3 [PMID 1883394, 8125934, 9846481, 10677043, 11287959, 11972023 and 13 more]; CAMK2A [PMID 1883394, 8125934, 9846481, 10677043, 10777564, 11287959 and 16 more]; CD80, CD86 [PMID 7568038]; CSK [PMID 10790433]; CSNK1A1, NFATC3 [PMID 1883394, 8125934, 9630228, 9846481, 10677043, 11287959 and 11 more]; FKBP1A [PMID 1715244, 1883394, 8125934, 9846481, 10677043, 11287959 and 11 more]; GRAP2 [PMID 7544353, 8034711, 8195151, 8246987, 8702662, 8892604 and 8 more]; MAPK1, MAPK3 [PMID 1330321, 1883394, 7898932, 7992057, 8125934, 8223433 and 84 more]; NFATC2 [PMID 1883394, 8125934, 9846481, 10677043, 10788511, 11030334 and 14 more]; NOS3 [PMID 1883394, 8125934, 9846481, 10677043, 11287959, 11972023 and 11 more]; PIK3CA [PMID 7544353, 8034711, 8195151, 8246987, 9312149, 9489702 and 1 more]; PPP3CB [PMID 1883394, 8125934, 9846481, 10677043, 11287959, 11972023 and 11 more]; PRKCA [PMID 1883394, 8125934, 8486706, 8903320, 9296496, 9398617 and 21 more]; PRKCB [PMID 1883394, 8125934, 8903320, 9296496, 9846481, 10327068 and 16 more]; PRKCD [PMID 1883394, 8125934, 9846481, 10677043, 11171046, 11287959 and 12 more]; PRKCG [PMID 1883394, 8125934, 9296496, 9846481, 10677043, 11287959 and 12 more]; PRKCQ [PMID 3919143, 10652356, 11376344, 11956228, 12473184, 12738795 and 2 more]; PRRT2 [PMID 1883394, 8125934, 9846481, 10677043, 11287959, 11532940 and 11 more]; PTK2B [PMID 1883394, 8125934, 9846481, 10677043, 11287959, 11972023 and 12 more]; PTK2 [PMID 1883394, 8125934, 9846481, 10583594, 10677043, 11287959 and 13 more]; RASGRP2 [PMID 1883394, 8125934, 9846481, 10677043, 10918068, 11287959 and 12 more]; SPHK1 [PMID 1883394, 8125934, 9846481, 10463951, 10677043, 11287959 and 11 more].
- Each of CD4, HLA-DRA changes the state of CALM1, CALM2, CALM3 [PMID 1883394, 8125934, 9846481, 10677043, 11287959, 11972023 and 13 more]; CAMK2A [PMID 1883394, 8125934, 9846481, 10677043, 10777564, 11287959 and 16 more]; CD80, CD86 [PMID 7568038]; CSK [PMID 10790433]; CSNK1A1, NFATC3 [PMID 1883394, 8125934, 9630228, 9846481, 10677043, 11287959 and 11 more]; FKBP1A [PMID 1715244, 1883394, 8125934, 9846481, 10677043, 11287959 and 11 more]; MAPK1, MAPK3 [PMID 1330321, 1883394, 7898932, 7992057, 8125934, 8223433 and 84 more]; NFATC2 [PMID 1883394, 8125934, 9846481, 10677043, 10788511, 11030334 and 14 more]; NOS3 [PMID 1883394, 8125934, 9846481, 10677043, 11287959, 11972023 and 11 more]; PPP3CB [PMID 1883394, 8125934, 9846481, 10677043, 11287959, 11972023 and 11 more]; PRKCA [PMID 1883394, 8125934, 8486706, 8903320, 9296496, 9398617 and 21 more]; PRKCB [PMID 1883394, 8125934, 8903320, 9296496, 9846481, 10327068 and 16 more]; PRKCD [PMID 1883394, 8125934, 9846481, 10677043, 11171046, 11287959 and 12 more]; PRKCG [PMID 1883394, 8125934, 9296496, 9846481, 10677043, 11287959 and 12 more]; PRRT2 [PMID 1883394, 8125934, 9846481, 10677043, 11287959, 11532940 and 11 more]; PTK2B [PMID 1883394, 8125934, 9846481, 10677043, 11287959, 11972023 and 12 more]; PTK2 [PMID 1883394, 8125934, 9846481, 10583594, 10677043, 11287959 and 11 more]; RASGRP2 [PMID 1883394, 8125934, 9846481, 10677043, 10918068, 11287959 and 12 more]; SPHK1 [PMID 1883394, 8125934, 9846481, 10463951, 10677043, 11287959 and 11 more].
- Each of CD8A, CD8B, HLA-A changes the state of CD80, CD86 [PMID 7568038]; CSK [PMID 10790433]; GRAP2 [PMID 7544353, 8034711, 8195151, 8702662, 8892604, 9312149 and 2 more]; PIK3CA [PMID 7544353, 8034711, 8195151, 9312149, 9489702, 11994416]; PRKCQ [PMID 11956228, 14764585].
- Each of CNGA1, CNGB1 changes the state of CALM1 [PMID 1379636, 1883394, 2422346, 2457685, 2578616, 6122609 and 34 more]; CALM2, CALM3 [PMID 1883394, 8125934, 9846481, 10677043, 11287959, 11972023 and 13 more]; CAMK2A [PMID 1379636, 1883394, 2422346, 2457685, 2578616, 7682292 and 27 more]; CSNK1A1 [PMID 1883394, 8125934, 9630228, 9846481, 10677043, 11287959 and 11 more]; FKBP1A [PMID 1715244, 1883394, 8125934, 9846481, 10677043, 11287959 and 11 more]; MAPK1, MAPK3 [PMID 1330321, 1883394, 7898932, 7992057, 8125934, 8223433 and 84 more]; NFATC2 [PMID 1379636, 1883394, 2422346, 2457685, 2578616, 7682292 and 28 more]; NFATC3 [PMID 1379636, 1883394, 2422346, 2457685, 2578616, 7682292 and 25 more]; NOS3 [PMID 1883394, 8125934, 9846481, 10677043, 11287959, 11972023 and 11 more]; PPP3CB [PMID 1379636, 1883394, 2422346, 2457685, 2578616, 7682292 and 29 more]; PRKCA [PMID 1379636, 1883394, 2422346, 2457685, 2578616, 7682292 and 36 more]; PRKCB [PMID 1379636, 1883394, 2422346, 2457685, 2578616, 7682292 and 30 more]; PRKCD [PMID 1379636, 1883394, 2422346, 2457685, 2578616, 7682292 and 22 more]; PRKCG [PMID 1883394, 8125934, 9296496, 9846481, 10677043, 11287959 and 12 more]; PRRT2 [PMID 1883394, 8125934, 9846481, 10677043, 11287959, 11532940 and 11 more]; PTK2B [PMID 1883394, 8125934, 9846481, 10677043, 11287959, 11972023 and 12 more]; PTK2 [PMID 1883394, 8125934, 9846481, 10583594, 10677043, 11287959 and 11 more]; RASGRP2 [PMID 1379636, 1883394, 2422346, 2457685, 2578616, 7682292 and 27 more]; SPHK1 [PMID 1883394, 8125934, 9846481, 10463951, 10677043, 11287959 and 11 more].
- Each of CNGA3, CNGB3, SH3BP2 changes the state of CALM1, CALM2, CALM3 [PMID 1883394, 8125934, 9846481, 10677043, 11287959, 11972023 and 13 more]; CAMK2A [PMID 1883394, 8125934, 9846481, 10677043, 10777564, 11287959 and 16 more]; CSNK1A1, NFATC3 [PMID 1883394, 8125934, 9630228, 9846481, 10677043, 11287959 and 11 more]; FKBP1A [PMID 1715244, 1883394, 8125934, 9846481, 10677043, 11287959 and 11 more]; MAPK1, MAPK3 [PMID 1330321, 1883394, 7898932, 7992057, 8125934, 8223433 and 84 more]; NFATC2 [PMID 1883394, 8125934, 9846481, 10677043, 10788511, 11030334 and 14 more]; NOS3 [PMID 1883394, 8125934, 9846481, 10677043, 11287959, 11972023 and 11 more]; PPP3CB [PMID 1883394, 8125934, 9846481, 10677043, 11287959, 11972023 and 11 more]; PRKCA [PMID 1883394, 8125934, 8486706, 8903320, 9296496, 9398617 and 21 more]; PRKCB [PMID 1883394, 8125934, 8903320, 9296496, 9846481, 10327068 and 16 more]; PRKCD [PMID 1883394, 8125934, 9846481, 10677043, 11171046, 11287959 and 12 more]; PRKCG [PMID 1883394, 8125934, 9296496, 9846481, 10677043, 11287959 and 12 more]; PRRT2 [PMID 1883394, 8125934, 9846481, 10677043, 11287959, 11532940 and 11 more]; PTK2B [PMID 1883394, 8125934, 9846481, 10677043, 11287959, 11972023 and 12 more]; PTK2 [PMID 1883394, 8125934, 9846481, 10583594, 10677043, 11287959 and 11 more]; RASGRP2 [PMID 1883394, 8125934, 9846481, 10677043, 10918068, 11287959 and 12 more]; SPHK1 [PMID 1883394, 8125934, 9846481, 10463951, 10677043, 11287959 and 11 more].
- CSK changes the state of LCK [PMID 1639064, 1696179, 2141684, 2415973, 2503711, 3352600 and 78 more].
- FLNA changes the state of CALM1, CALM2, CALM3 [PMID 1883394, 8125934, 9846481, 10677043, 11287959, 11972023 and 13 more]; CAMK2A [PMID 1883394, 8125934, 9846481, 10677043, 10777564, 11287959 and 16 more]; CHUK, IKBKB, IKBKG [PMID 8614802, 10433815, 11120819, 11175263, 11244088, 11487608 and 6 more]; CSNK1A1, NFATC3 [PMID 1883394, 8125934, 9630228, 9846481, 10677043, 11287959 and 11 more]; FKBP1A [PMID 1715244, 1883394, 8125934, 9846481, 10677043, 11287959 and 11 more]; MAPK1, MAPK3 [PMID 1330321, 1883394, 7898932, 7992057, 8125934, 8223433 and 84 more]; NFATC2 [PMID 1883394, 8125934, 9846481, 10677043, 10788511, 11030334 and 14 more]; NOS3 [PMID 1883394, 8125934, 9846481, 10677043, 11287959, 11972023 and 11 more]; PPP3CB [PMID 1883394, 8125934, 9846481, 10677043, 11287959, 11972023 and 11 more]; PRKCA [PMID 1883394, 8125934, 8486706, 8903320, 9296496, 9398617 and 21 more]; PRKCB [PMID 1883394, 8125934, 8903320, 9296496, 9846481, 10327068 and 16 more]; PRKCD [PMID 1883394, 8125934, 9846481, 10677043, 11171046, 11287959 and 12 more]; PRKCG [PMID 1883394, 8125934, 9296496, 9846481, 10677043, 11287959 and 12 more]; PRRT2 [PMID 1883394, 8125934, 9846481, 10677043, 11287959, 11532940 and 11 more]; PTK2B [PMID 1883394, 8125934, 9846481, 10677043, 11287959, 11972023 and 12 more]; PTK2 [PMID 1883394, 8125934, 9846481, 10583594, 10677043, 11287959 and 11 more]; RASGRP2 [PMID 1883394, 8125934, 9846481, 10677043, 10918068, 11287959 and 12 more]; SPHK1 [PMID 1883394, 8125934, 9846481, 10463951, 10677043, 11287959 and 11 more].
- FYN changes the state of ARFGAP1 [PMID 1708307, 8125934, 8316840, 8903320, 9115251, 9388229 and 14 more]; CALM1, CALM2, CALM3 [PMID 1708307, 8125934, 8316840, 8903320, 9115251, 9398617 and 16 more]; CHN2 [PMID 1708307, 8125934, 8316840, 8903320, 9115251, 9398617 and 15 more]; HRAS [PMID 1371879, 1377053, 1379346, 1569084, 1708307, 1721591 and 143 more]; KRAS [PMID 1371879, 1377053, 1569084, 1708307, 1721591, 1898771 and 121 more]; NFATC2 [PMID 1708307, 8125934, 8316840, 8903320, 9115251, 9398617 and 14 more]; NRAS [PMID 1371879, 1377053, 1379346, 1569084, 1708307, 1721591 and 127 more]; PRKCA [PMID 1334462, 1708307, 2196173, 8125934, 8316840, 8319594 and 26 more]; PRKCB [PMID 1334462, 1708307, 2196173, 8125934, 8316840, 8319594 and 20 more]; PRKCD [PMID 1334462, 1708307, 2196173, 7499357, 7935392, 8125934 and 35 more]; PRKCE [PMID 1334462, 1708307, 2196173, 7737351, 8125934, 8316840 and 25 more]; PRKCG [PMID 1708307, 8125934, 8316840, 8319594, 8903320, 9115251 and 16 more]; PRKCH [PMID 1708307, 8125934, 8316840, 8319594, 8903320, 9115251 and 14 more]; PRKCQ [PMID 1334462, 1708307, 2196173, 3919143, 8125934, 8316840 and 27 more]; PRRT2 [PMID 1708307, 8125934, 8316840, 8903320, 9115251, 9398617 and 15 more]; RASGRP1 [PMID 1334462, 1708307, 2196173, 8125934, 8316840, 8903320 and 21 more]; RASGRP2 [PMID 1334462, 1708307, 2196173, 8125934, 8316840, 8903320 and 21 more]; RRAS [PMID 1708307, 7997267, 8125934, 8316840, 8903320, 9032297 and 28 more]; TRPC3 [PMID 1334462, 1708307, 2196173, 8125934, 8316840, 8903320 and 19 more]; VAV1 [PMID 1374684, 1381348, 1381360, 2466336, 2833705, 7543144 and 138 more].
- GAB1 changes the state of ABI1 [PMID 1374684, 1381348, 1652056, 2466336, 2833705, 7543144 and 163 more]; ABI2, WASF1 [PMID 1374684, 1381348, 1652056, 2466336, 2833705, 7543144 and 151 more]; ADAP1 [PMID 1652056, 7982920, 8052307, 9029085, 9307042, 9593664 and 24 more]; AKT1 [PMID 1374684, 1381348, 1652056, 2466336, 2833705, 7543144 and 193 more]; AKT2 [PMID 1374684, 1381348, 1652056, 2466336, 2833705, 7543144 and 149 more]; AKT3 [PMID 1374684, 1381348, 1652056, 2466336, 2833705, 7543144 and 144 more]; APC, ARHGEF4 [PMID 1652056, 7982920, 8052307, 9029085, 9307042, 9593664 and 24 more]; ARAP3 [PMID 1652056, 7982920, 8052307, 9029085, 9307042, 9593664 and 24 more]; ARF6 [PMID 1652056, 7982920, 8052307, 9029085, 9307042, 9593664 and 27 more]; BRK1, CYFIP2, NCKAP1, WASF2 [PMID 1374684, 1381348, 1652056, 2466336, 2833705, 7543144 and 159 more]; BTK [PMID 1374684, 1381348, 1652056, 2466336, 2833705, 7543144 and 159 more]; CYTH1 [PMID 1652056, 7982920, 8052307, 9029085, 9072969, 9307042 and 25 more]; CYTH2 [PMID 1652056, 7982920, 8052307, 9029085, 9072969, 9307042 and 27 more]; CYTH3 [PMID 1652056, 7982920, 8052307, 9029085, 9072969, 9307042 and 28 more]; DOK1 [PMID 1652056, 7982920, 8052307, 9029085, 9307042, 9593664 and 25 more]; EPS8 [PMID 1652056, 7982920, 8052307, 9029085, 9307042, 9593664 and 29 more]; GSN [PMID 1652056, 7982920, 8052307, 8744948, 9029085, 9307042 and 24 more]; HRAS [PMID 1549362, 1652056, 2116237, 2121370, 2833817, 7637787 and 55 more]; ITK [PMID 1374684, 1381348, 1652056, 2466336, 2833705, 7543144 and 147 more]; MTOR [PMID 1652056, 7982920, 8052307, 9029085, 9307042, 9593664 and 27 more]; PDPK1 [PMID 1374684, 1381348, 1652056, 2466336, 2833705, 7543144 and 147 more]; PIK3CA [PMID 1375946, 1381348, 1652056, 1718989, 7499247, 7513258 and 70 more]; RAC1 [PMID 1374684, 1381348, 1652056, 2466336, 2833705, 7479768 and 354 more]; SGK1 [PMID 1652056, 7982920, 8052307, 9029085, 9307042, 9593664 and 25 more]; SOS1 [PMID 1374684, 1381348, 1652056, 2466336, 2833705, 7543144 and 167 more]; VAV2 [PMID 1374684, 1381348, 1652056, 2466336, 2833705, 7543144 and 155 more].
- Each of GNAI1, GNAI2, GNAI3, GNAO1, GNAZ changes the state of CALM1, CALM2, CALM3 [PMID 1883394, 8125934, 9846481, 10677043, 11287959, 11972023 and 13 more]; CAMK2A [PMID 1883394, 8125934, 9846481, 10677043, 10777564, 11287959 and 16 more]; CSNK1A1, NFATC3 [PMID 1883394, 8125934, 9630228, 9846481, 10677043, 11287959 and 11 more]; FKBP1A [PMID 1715244, 1883394, 8125934, 9846481, 10677043, 11287959 and 11 more]; MAPK1, MAPK3 [PMID 1330321, 1883394, 7898932, 7992057, 8125934, 8223433 and 84 more]; NFATC2 [PMID 1883394, 8125934, 9846481, 10677043, 10788511, 11030334 and 14 more]; NOS3 [PMID 1883394, 8125934, 9846481, 10376603, 10677043, 11029403 and 18 more]; PPP3CB [PMID 1883394, 8125934, 9846481, 10677043, 11287959, 11972023 and 11 more]; PRKCA [PMID 1883394, 8125934, 8486706, 8903320, 9296496, 9398617 and 21 more]; PRKCB [PMID 1883394, 8125934, 8903320, 9296496, 9846481, 10327068 and 16 more]; PRKCD [PMID 1883394, 8125934, 9846481, 10677043, 11171046, 11287959 and 12 more]; PRKCG [PMID 1883394, 8125934, 9296496, 9846481, 10677043, 11287959 and 12 more]; PRRT2 [PMID 1883394, 8125934, 9846481, 10677043, 11287959, 11532940 and 11 more]; PTK2B [PMID 1883394, 8125934, 9846481, 10677043, 11287959, 11972023 and 12 more]; PTK2 [PMID 1883394, 8125934, 9846481, 10583594, 10677043, 10753828 and 15 more]; RASGRP2 [PMID 1883394, 8125934, 9846481, 10677043, 10918068, 11287959 and 12 more]; SPHK1 [PMID 1883394, 8125934, 9846481, 10463951, 10677043, 11287959 and 11 more].
- GRAP2 changes the state of ABI1 [PMID 1374684, 1381348, 1652056, 2466336, 2833705, 7543144 and 163 more]; ABI2, WASF1 [PMID 1374684, 1381348, 1652056, 2466336, 2833705, 7543144 and 151 more]; ADAP1 [PMID 1652056, 7982920, 8052307, 9029085, 9307042, 9593664 and 24 more]; AKT1 [PMID 1374684, 1381348, 1652056, 2466336, 2833705, 7543144 and 183 more]; AKT2 [PMID 1374684, 1381348, 1652056, 2466336, 2833705, 7543144 and 149 more]; AKT3 [PMID 1374684, 1381348, 1652056, 2466336, 2833705, 7543144 and 144 more]; APC, ARHGEF4 [PMID 1652056, 7982920, 8052307, 9029085, 9307042, 9593664 and 24 more]; ARAP3 [PMID 1652056, 7982920, 8052307, 9029085, 9307042, 9593664 and 24 more]; ARF6 [PMID 1652056, 7982920, 8052307, 9029085, 9307042, 9593664 and 27 more]; ARFGAP1 [PMID 1708307, 8125934, 8316840, 8903320, 9115251, 9388229 and 14 more]; BRK1, CYFIP2, NCKAP1, WASF2 [PMID 1374684, 1381348, 1652056, 2466336, 2833705, 7543144 and 159 more]; BTK [PMID 1374684, 1381348, 1652056, 2466336, 2833705, 7518558 and 157 more]; CALM1, CALM2, CALM3 [PMID 1708307, 8125934, 8316840, 8903320, 9115251, 9398617 and 16 more]; CHN2 [PMID 1708307, 8125934, 8316840, 8903320, 9115251, 9398617 and 14 more]; CYTH1 [PMID 1652056, 7982920, 8052307, 9029085, 9072969, 9307042 and 25 more]; CYTH2 [PMID 1652056, 7982920, 8052307, 9029085, 9072969, 9307042 and 27 more]; CYTH3 [PMID 1652056, 7982920, 8052307, 9029085, 9072969, 9307042 and 28 more]; DOK1 [PMID 1652056, 7982920, 8052307, 9029085, 9307042, 9593664 and 25 more]; EPS8 [PMID 1652056, 7982920, 8052307, 9029085, 9307042, 9593664 and 29 more]; GAB1 [PMID 1374684, 1381348, 1652056, 2466336, 2833705, 7543144 and 147 more]; GSN [PMID 1652056, 7982920, 8052307, 8744948, 9029085, 9307042 and 24 more]; HRAS [PMID 1379346, 1549362, 1652056, 1708307, 2116237, 2121370 and 106 more]; ITK [PMID 1652056, 7518558, 7982920, 8052307, 8629002, 8630736 and 29 more]; KRAS [PMID 1708307, 8125934, 8316840, 8903320, 9115251, 9398617 and 16 more]; MTOR [PMID 1652056, 7982920, 8052307, 9029085, 9307042, 9593664 and 27 more]; NFATC2 [PMID 1708307, 8125934, 8316840, 8903320, 9115251, 9398617 and 14 more]; NRAS [PMID 1379346, 1708307, 8125934, 8316840, 8903320, 9115251 and 24 more]; PDPK1 [PMID 1374684, 1381348, 1652056, 2466336, 2833705, 7543144 and 146 more]; PIK3CA [PMID 1652056, 7982920, 8052307, 9029085, 9307042, 9593664 and 23 more]; PRKCA [PMID 1334462, 1708307, 2196173, 7612269, 8034732, 8125934 and 31 more].
- GRAP2 changes the state of PRKCB [PMID 1334462, 1708307, 2196173, 7612269, 8034732, 8125934 and 25 more]; PRKCD [PMID 1334462, 1708307, 2196173, 7499357, 7612269, 7935392 and 39 more]; PRKCE [PMID 1334462, 1708307, 2196173, 7612269, 7737351, 8034732 and 30 more]; PRKCG [PMID 1708307, 8125934, 8316840, 8319594, 8903320, 9115251 and 16 more]; PRKCH [PMID 1708307, 8125934, 8316840, 8319594, 8903320, 9115251 and 14 more]; PRKCQ [PMID 1334462, 1708307, 2196173, 3919143, 7612269, 8034732 and 32 more]; PRRT2 [PMID 1708307, 8125934, 8316840, 8903320, 9115251, 9398617 and 15 more]; RAC1 [PMID 1374684, 1381348, 1652056, 2466336, 2833705, 7543144 and 210 more]; RASGRP1 [PMID 1334462, 1708307, 2196173, 7612269, 8034732, 8125934 and 26 more]; RASGRP2 [PMID 1334462, 1708307, 2196173, 7612269, 8034732, 8125934 and 26 more]; RRAS [PMID 1708307, 8125934, 8316840, 8903320, 9115251, 9228027 and 22 more]; SGK1 [PMID 1652056, 7982920, 8052307, 9029085, 9307042, 9593664 and 25 more]; SOS1 [PMID 1374684, 1381348, 1652056, 2466336, 2833705, 7543144 and 156 more]; TRPC3 [PMID 1334462, 1708307, 2196173, 7612269, 8034732, 8125934 and 24 more]; VAV2 [PMID 1374684, 1381348, 1652056, 2466336, 2833705, 7543144 and 145 more].
- GRB2 changes the state of ABI1 [PMID 1372019, 1374684, 1381348, 1652056, 2466336, 2833705 and 168 more]; ABI2, WASF1 [PMID 1372019, 1374684, 1381348, 1652056, 2466336, 2833705 and 156 more]; ADAP1 [PMID 1652056, 7982920, 8052307, 9029085, 9307042, 9593664 and 24 more]; AKT1 [PMID 1372019, 1374684, 1381348, 1652056, 2466336, 2833705 and 198 more]; AKT2 [PMID 1372019, 1374684, 1381348, 1652056, 2466336, 2833705 and 154 more]; AKT3 [PMID 1372019, 1374684, 1381348, 1652056, 2466336, 2833705 and 149 more]; APC, ARHGEF4 [PMID 1652056, 7982920, 8052307, 9029085, 9307042, 9593664 and 24 more]; ARAP3 [PMID 1652056, 7982920, 8052307, 9029085, 9307042, 9593664 and 24 more]; ARF6 [PMID 1652056, 7982920, 8052307, 9029085, 9307042, 9593664 and 27 more]; BRK1, CYFIP2, NCKAP1, WASF2 [PMID 1372019, 1374684, 1381348, 1652056, 2466336, 2833705 and 164 more]; BTK [PMID 1372019, 1374684, 1381348, 1652056, 2466336, 2833705 and 157 more]; CYTH1 [PMID 1652056, 7982920, 8052307, 9029085, 9072969, 9307042 and 25 more]; CYTH2 [PMID 1652056, 7982920, 8052307, 9029085, 9072969, 9307042 and 27 more]; CYTH3 [PMID 1652056, 7982920, 8052307, 9029085, 9072969, 9307042 and 28 more]; DOK1 [PMID 1652056, 7982920, 8052307, 9029085, 9307042, 9593664 and 26 more]; EPS8, SOS1 [PMID 1652056, 7982920, 8052307, 9029085, 9307042, 9593664 and 29 more]; GAB1 [PMID 1652056, 7982920, 8052307, 9029085, 9307042, 9593664 and 33 more]; GSN [PMID 1652056, 7982920, 8052307, 8744948, 9029085, 9307042 and 24 more]; HRAS [PMID 1371879, 1377053, 1379346, 1460037, 1532814, 1549362 and 247 more]; ITK [PMID 1652056, 7518558, 7982920, 8052307, 8629002, 8630736 and 29 more]; KRAS [PMID 1371879, 1377053, 1460037, 1532814, 1569084, 1604323 and 143 more]; MTOR [PMID 1614535, 1652056, 7982920, 8052307, 9029085, 9307042 and 30 more]; NRAS [PMID 1371879, 1377053, 1379346, 1460037, 1532814, 1569084 and 142 more]; PDPK1 [PMID 1372019, 1374684, 1381348, 1652056, 2466336, 2833705 and 151 more]; PIK3CA [PMID 1375946, 1381348, 1652056, 1718989, 7499247, 7513258 and 62 more]; PRKCA [PMID 1334462, 1374290, 1376928, 1599430, 1705565, 2011584 and 32 more]; PRKCB [PMID 1334462, 1374290, 1376928, 1599430, 1705565, 2011584 and 23 more]; PRKCE [PMID 1334462, 1374290, 1376928, 1599430, 1705565, 2011584 and 23 more]; PRKCQ [PMID 1334462, 1374290, 1376928, 1599430, 1705565, 2011584 and 25 more]; RAC1 [PMID 1372019, 1374684, 1381348, 1652056, 2466336, 2833705 and 328 more].

Genes (141): ABI1, ABI2, ADAP1, AKT1, AKT2, AKT3, APC, ARAP3, ARF6, ARFGAP1, ARHGEF4, B2M, BCL10, BLK, BLNK, BRK1, BTK, CALM1, CALM2, CALM3, CAMK2A, CARD11, CBL, CD247, CD28, CD3D, CD3E, CD3G, CD4, CD80, CD86, CD8A, CD8B, CHN2, CHUK, CNGA1, CNGA3, CNGB1, CNGB3, CSK, CSNK1A1, CYFIP2, CYTH1, CYTH2, CYTH3, DOK1, EPS8, FGR, FKBP1A, FLNA, FYN, GAB1, GNAI1, GNAI2, GNAI3, GNAO1, GNAZ, GRAP2, GRB2, GSN, HCK, HLA-A, HLA-DRA, HLA-DRB1, HRAS, IFNG, IFNGR1, IKBKB, IKBKG, ITK, JAK1, JAK2, KIRREL1, KRAS, LAT, LCK, LCP2, LYN, MALT1, MAP3K14, MAP3K8, MAPK1, MAPK3, MTOR, NCKAP1, NFATC2, NFATC3, NOS3, NPHS1, NPHS2, NRAS, ORAI1, PAG1, PDGFB, PDGFRB, PDPK1, PIK3CA, PLCB1, PLCB2, PLCB3, PLCG1, PLCG2, PPP3CB, PRF1, PRKCA, PRKCB, PRKCD, PRKCE, PRKCG, PRKCH, PRKCQ, PRRT2, PTK2, PTK2B, PTPN6, RAC1, RAP1A, RASGRP1, RASGRP2, RASSF5, RRAS, SGK1, SH3BP2, SHC1, SOS1, SPHK1, SRC, STIM1, SYK, TRAC, TRAF6, TRBC1, TRPC3, TRPC6, TRPV6, VAV1, VAV2, WASF1, WASF2, YES1, ZAP70
Small molecules (3): 1D-myo-inositol 1,4,5-trisphosphate; Ca ++; estrogen

Pathway: TCR signaling in naïve CD8+ T cells